Pathway: protein lipoylation via endogenous pathway
Organism: Staphylococcus aureus (strain Mu3 / ATCC 700698)

Class: Protein modification

Sub-pathway: protein N(6)-(lipoyl)lysine from octanoyl-[acyl-carrier-protein]
Member: Lipoyl synthase, gene lipA (SAHV_0919), UniProt A7X0C7, EC 2.8.1.8
  [[Fe-S] cluster scaffold protein carrying a second [4Fe-4S](2+) cluster] + N(6)-octanoyl-L-lysyl-[protein] + 2 oxidized [2Fe-2S]-[ferredoxin] + 2 S-adenosyl-L-methionine + 4 H(+) = [[Fe-S] cluster scaffold protein] + N(6)-[(R)-dihydrolipoyl]-L-lysyl-[protein] + 4 Fe(3+) + 2 hydrogen sulfide + 2 5'-deoxyadenosine + 2 L-methionine + 2 reduced [2Fe-2S]-[ferredoxin] [RHEA:16585]
  Cofactors: [4Fe-4S] cluster
  Location: Cytoplasm
  Evidence for the pathway: by sequence model
